A mathematical model

Component membrane
  values: V = -88 millivolt, R = 8314.47 joule per kilomole kelvin, T = 310 kelvin, F = 96485.3 coulomb per mole, C_m = 0.006 microF, stim_start = 0.1 second, stim_end = 10000 second, stim_period = 1 second, stim_duration = 0.002 second, stim_amplitude = -200 nanoA
  RTONF = R * T / F
  i_Stim = {stim_amplitude if time >= stim_start and time <= stim_end and time - stim_start - floor((time - stim_start) / stim_period) * stim_period <= stim_duration; otherwise 0}
  d(V)/dtime = (-(i_Stim + i_K1 + i_b_Na + i_b_Ca + i_b_K + i_NaK + i_NaCa + i_Na + i_si)) / C_m
Component fast_sodium_current
  values: g_Na = 50 microS
  E_mh = RTONF * ln((Na_o + 0.12 * K_c) / (Na_i + 0.12 * K_i))
  i_Na = g_Na * m^3 * h * (V - E_mh)
Component fast_sodium_current_m_gate
  values: m = 0.076, delta_m = 1e-05 millivolt
  E0_m = V + 41
  alpha_m = {2000 if abs(E0_m) < delta_m; otherwise 200 * E0_m / (1 - exp((-0.1) * E0_m))}
  beta_m = 8000 * exp((-0.056) * (V + 66))
  d(m)/dtime = alpha_m * (1 - m) - beta_m * m
Component fast_sodium_current_h_gate
  values: h = 0.015
  alpha_h = 20 * exp((-0.125) * (V + 75))
  beta_h = 2000 / (1 + 320 * exp((-0.1) * (V + 75)))
  d(h)/dtime = alpha_h * (1 - h) - beta_h * h
Component sodium_potassium_pump
  values: i_NaK_max = 14 nanoA, K_mK = 1 millimolar, K_mNa = 40 millimolar
  i_NaK = i_NaK_max * K_c / (K_mK + K_c) * Na_i / (K_mNa + Na_i)
Component sodium_background_current
  values: g_b_Na = 0.012 microS
  E_Na = RTONF * ln(Na_o / Na_i)
  i_b_Na = g_b_Na * (V - E_Na)
Component calcium_background_current
  values: g_b_Ca = 0.005 microS
  E_Ca = 0.5 * RTONF * ln(Ca_o / Ca_i)
  i_b_Ca = g_b_Ca * (V - E_Ca)
Component Na_Ca_exchanger
  values: k_NaCa = 0.01 nanoA, n_NaCa = 3, d_NaCa = 0.0001, gamma = 0.5
  i_NaCa = k_NaCa * (exp(gamma * (n_NaCa - 2) * V / RTONF) * Na_i^n_NaCa * Ca_o - exp((gamma - 1) * (n_NaCa - 2) * V / RTONF) * Na_o^n_NaCa * Ca_i) / ((1 + d_NaCa * (Ca_i * Na_o^n_NaCa + Ca_o * Na_i^n_NaCa)) * (1 + Ca_i / 0.0069))
Component potassium_background_current
  values: g_b_K = 0.17 microS
  i_b_K = g_b_K * (V - E_K)
Component time_independent_potassium_current
  values: g_K1 = 1.7 microS, K_m_K1 = 10 millimolar
  E_K = RTONF * ln(K_c / K_i)
  i_K1 = g_K1 * K_c / (K_c + K_m_K1) * (V - E_K) / (1 + exp((V - E_K - 10) * 2 / RTONF))
Component second_inward_calcium_current
  values: P_si = 5 nanoA per millimolar
  i_si = P_si * Open_prob * driving_term_ghk
  Open_prob = d * CaChon
  driving_term_ghk_Ca = 4 * (V - 50) / RTONF / (1 - exp((-1) * (V - 50) * 2 / RTONF)) * (Ca_i * exp(100 / RTONF) - Ca_o * exp((-2) * (V - 50) / RTONF))
  driving_term_ghk_K = (V - 50) / RTONF / (1 - exp((-1) * (V - 50) / RTONF)) * (K_i * exp(50 / RTONF) - K_c * exp((-1) * (V - 50) / RTONF))
  driving_term_ghk_Na = (V - 50) / RTONF / (1 - exp((-1) * (V - 50) / RTONF)) * (Na_i * exp(50 / RTONF) - Na_o * exp((-1) * (V - 50) / RTONF))
  driving_term_ghk = driving_term_ghk_Ca + 0.002 * driving_term_ghk_K + 0.001 * driving_term_ghk_Na
  i_siCa = 4 * P_si * Open_prob * (V - 50) / RTONF / (1 - exp((-1) * (V - 50) * 2 / RTONF)) * (Ca_i * exp(100 / RTONF) - Ca_o * exp((-2) * (V - 50) / RTONF))
  i_siK = 0.002 * P_si * Open_prob * (V - 50) / RTONF / (1 - exp((-1) * (V - 50) / RTONF)) * (K_i * exp(50 / RTONF) - K_c * exp((-1) * (V - 50) / RTONF))
  i_siNa = 0.01 * P_si * Open_prob * (V - 50) / RTONF / (1 - exp((-1) * (V - 50) / RTONF)) * (Na_i * exp(50 / RTONF) - Na_o * exp((-1) * (V - 50) / RTONF))
Component second_inward_calcium_current_d_gate
  values: d = 0.0011, delta_d = 0.0001 millivolt
  E0_d = V + 24 - 5
  alpha_d = {120 if abs(E0_d) < delta_d; otherwise 30 * E0_d / (1 - exp((-1) * E0_d / 4))}
  beta_d = {120 if abs(E0_d) < delta_d; otherwise 12 * E0_d / (exp(E0_d / 10) - 1)}
  d(d)/dtime = alpha_d * (1 - d) - beta_d * d
Component second_inward_calcium_current_f_Ca_gate
  values: f_Ca = 0.785, delta_f = 0.0001 millivolt
  E0_f = V + 34
  alpha_f_Ca = {25 if abs(E0_f) < delta_f; otherwise 6.25 * E0_f / (exp(E0_f / 4) - 1)}
  beta_f_Ca = 12 / (1 + exp((-E0_f) / 4))
  d(f_Ca)/dtime = (120 * (1 - f_Ca) * CaChoff + (1 - f_Ca) * (1 - CaChoff)) * beta_f_Ca - alpha_f_Ca * f_Ca
  CaChoff = Ca_i / (0.001 + Ca_i)
  CaChon = (1 - f_Ca) * (1 - CaChoff)
Component sarcoplasmic_reticulum_calcium_pump
  values: K_cyca = 0.0003 millimolar, K_xcs = 0.4, K_srca = 0.5 millimolar, alpha_up = 3 millimolar per second, beta_up = 0.23 millimolar per second
  K_1 = K_cyca * K_xcs / K_srca
  K_2 = Ca_i + Ca_up * K_1 + K_cyca * K_xcs + K_cyca
  i_up = Ca_i / K_2 * alpha_up - Ca_up * K_1 / K_2 * beta_up
Component calcium_release
  values: K_leak_rate = 0 per second, K_m_rel = 250 per second, ActFrac = 0, ProdFrac = 0
  PrecFrac = 1 - ActFrac - ProdFrac
  VoltDep = exp(0.08 * (V - 40))
  RegBindSite = (Ca_i / (Ca_i + 0.0005))^2
  ActRate = 600 * VoltDep + 500 * RegBindSite
  InactRate = 60 + 500 * RegBindSite
  d(ActFrac)/dtime = PrecFrac * ActRate - ActFrac * InactRate
  d(ProdFrac)/dtime = ActFrac * InactRate - 0.6 * ProdFrac
  i_rel = ((ActFrac / (ActFrac + 0.25))^2 * K_m_rel + K_leak_rate) * Ca_rel
Component calcium_translocation
  values: alpha_tr = 50 per second
  i_trans = (Ca_up - Ca_rel) * alpha_tr
Component extracellular_sodium_concentration
  values: Na_o = 140 millimolar
Component intracellular_sodium_concentration
  values: Na_i = 6.5 millimolar
  d(Na_i)/dtime = (-1) / (1 * V_i * F) * (i_Na + i_b_Na + i_NaK * 3 + i_NaCa * 3 + i_siNa)
Component extracellular_calcium_concentration
  values: Ca_o = 2 millimolar, Cab = 2 millimolar, K_diff = 0.0005 per second
  d(Ca_o)/dtime = (Cab - Ca_o) * K_diff - 1 * (i_siCa + i_NaCa + i_b_Ca) / (2 * 1 * Ve * F)
Component extracellular_potassium_concentration
  values: K_c = 4 millimolar
Component intracellular_potassium_concentration
  values: K_i = 140 millimolar
  d(K_i)/dtime = (-1) / (1 * V_i * F) * (i_K1 + i_siK + i_b_K - 2 * i_NaK)
Component intracellular_calcium_concentration
  values: Ca_i = 1e-05 millimolar, Ca_up = 0.3 millimolar, Ca_rel = 0.3 millimolar, Ca_Calmod = 0.0005 millimolar, Ca_Trop = 0.0015 millimolar, Calmod = 0.02 millimolar, Trop = 0.15 millimolar, alpha_Calmod = 100000 per millimolar second, beta_Calmod = 50 per second, alpha_Trop = 100000 per millimolar second, beta_Trop = 200 per second, radius = 0.08 micrometre, length = 0.08 micrometre, V_rel_ratio = 0.1, V_e_ratio = 0.4, V_up_ratio = 0.01
  V_Cell = 3.14159 * radius^2 * length
  V_i_ratio = 1 - V_e_ratio - V_up_ratio - V_rel_ratio
  V_i = V_Cell * V_i_ratio
  Ve = V_Cell * V_e_ratio
  d(Ca_i)/dtime = (-1) / (2 * 1 * V_i * F) * (i_siCa + i_b_Ca - 2 * i_NaCa) + i_rel * V_rel_ratio / V_i_ratio - dCaCalmoddt - dCaTropdt - i_up
  d(Ca_up)/dtime = V_i_ratio / V_up_ratio * i_up - i_trans
  d(Ca_rel)/dtime = V_up_ratio / V_rel_ratio * i_trans - i_rel
  d(Ca_Calmod)/dtime = alpha_Calmod * Ca_i * (Calmod - Ca_Calmod) - beta_Calmod * Ca_Calmod
  d(Ca_Trop)/dtime = alpha_Trop * Ca_i * (Trop - Ca_Trop) - beta_Trop * Ca_Trop
  dCaCalmoddt = alpha_Calmod * Ca_i * (Calmod - Ca_Calmod) - beta_Calmod * Ca_Calmod
  dCaTropdt = alpha_Trop * Ca_i * (Trop - Ca_Trop) - beta_Trop * Ca_Trop

This is Hilemann-Noble Atrial Cell Model 1987 (CellML model, repository CardiacModelling/ical-model-review).

Publication: PMID 2884668

This model is known to run in OpenCell and COR and reproduce the published results.
ABSTRACT: Interactions of electrogenic sodium-calcium exchange, calcium channel and sarcoplasmic reticulum in the mammalian heart have been explored by simulation of extracellular calcium transients measured with tetramethylmurexide in rabbit atrium. The approach has been to use the simplest possible formulations of these mechanisms, which together with a minimum number of additional mechanisms allow reconstruction of action potentials, intracellular calcium transients and extracellular calcium transients. A 3:1 sodium-calcium exchange stoichiometry is assumed. Calcium-channel inactivation is assumed to take place by a voltage-dependent mechanism, which is accelerated by a rise in intracellular calcium; intracellular calcium release becomes a major physiological regulator of calcium influx via calcium channels. A calcium release mechanism is assumed, which is both calcium- and voltage-sensitive, and which undergoes prolonged inactivation. 200 microM cytosolic calcium buffer is assumed. For most simulations only instantaneous potassium conductances are simulated so as to study the other mechanisms independently of time- and calcium-dependent outward current. Thus, the model reconstructs extracellular calcium transients and typical action-potential configuration changes during steady-state and non-steady-state stimulation from the mechanisms directly involved in trans-sarcolemmal calcium movements. The model predicts relatively small trans-sarcolemmal calcium movements during regular stimulation (ca. 2 mumol kg-1 fresh mass per excitation); calcium current is fully activated within 2 ms of excitation, inactivation is substantially complete within 30 ms, and sodium-calcium exchange significantly resists repolarization from approximately -30 mV. Net calcium movements many times larger are possible during non-steady-state stimulation. Long action potentials at premature excitations or after inhibition of calcium release can be supported almost exclusively by calcium current (net calcium influx 5-30 mumol kg-1 fresh mass); action potentials during potentiated post-stimulatory contractions can be supported almost exclusively by sodium-calcium exchange (net calcium efflux 4-20 mumol kg-1 fresh mass). Large calcium movements between the extracellular space and the sarcoplasmic reticulum can take place through the cytosol with virtually no contractile activation. The simulations provide integrated explanations of electrical activity, contractile function and trans-sarcolemmal calcium movements, which were outside the explanatory range of previous models.
The original paper reference is cited below:
Excitation-contraction coupling and extracellular calcium transients in rabbit atrium: reconstruction of the basic cellular mechanisms, Hilemann, D.W. and Noble, D. 1987,Proc. R. Soc. Lond., B230, 163-205. PubMed ID: 2884668